Proposed model of anticancer effects using CCBs combined with chemotherapy to induce cell death on chemoresistant lung cancer cells
Anticancer Effects of Antihypertensive L-Type Calcium Channel Blockers on Chemoresistant Lung Cancer Cells via Autophagy and Apoptosis . Bing-Sang Wong, et al. Cancer Manag Res. 2020;12:1913-1927. PMC7078713, F7

A proposed model of anticancer effects using CCBs combined with chemotherapy to induce cell death on chemoresistant lung cancer cells. Administration of VER or DIL induces autophagy; and death ratios of chemoresistant cells were significantly increased when VER combined with chemotherapy. Both caspase-dependent and independent cell death mechanisms contribute to the anticancer effects of VER/chemotherapy. Knockdown of ATG5 by shATG5 reduced caspase-dependent cell death. Whereas, accumulation of autophagosomes by VER/chemotherapy or CQ results in cells to be burst in a caspase-independent pathway of cell death.
